Ortholog: heat shock protein 12.6
KEGG ortholog K19768
Symbol: HSP12.6

[Pathways]
- Longevity regulating pathway - worm (map04212)
- Longevity regulating pathway - multiple species (map04213)

[Genes in model organisms]
- Caenorhabditis elegans (nematode): hsp-12.6

[References]
- Gnanasekar M et al. A novel small heat shock protein 12.6 (HSP12.6) from Brugia malayi functions as a human IL-10 receptor binding protein. Mol Biochem Parasitol 159:98-103 (2008) doi:10.1016/j.molbiopara.2008.02.010
